INSIG2
Organism: Homo sapiens
Identifier: Q9Y5U4
Protein name: Insulin-induced gene 2 protein

Regulation collected from pathway and interaction resources:
1. PCK1 (Phosphoenolpyruvate carboxykinase, cytosolic [GTP]) acts on INSIG2 [PhosphoSite; PMID 32322062, 33842305]
2. RNF139 (E3 ubiquitin-protein ligase RNF139) inhibits INSIG2 [SIGNOR; PMID 20068067]
3. AR (Androgen receptor) regulates transcription of INSIG2 [HTRIdb; PMID 20610535]
4. ELK4 (ETS domain-containing protein Elk-4) induces transcription of INSIG2 [ExTRI, GOA, NTNU.Curated, SIGNOR; PMID 20145255]
5. NR1H2 (Oxysterols receptor LXR-beta) induces transcription of INSIG2 [TFactS; PMID 15637161]
6. NR1H3 (Oxysterols receptor LXR-alpha) induces transcription of INSIG2 [TFactS; PMID 15637161]
7. hsa-miR-373-3p targets the mRNA of INSIG2 [miRecords; PMID 15685193]
8. Phosphorylation at Ser151 by PCK1 [PhosphoSite]
9. Binding partners, no direction known: RNF5 [HuRI, IntAct; PMID 25416956, 32296183]; TMEM237 [HuRI, IntAct; PMID 32296183]

Intercellular roles and location: intracellular, transmembrane